Pathway figure: Pathway for the biosynthesis of ectoine and 5-hydroxyectoine
Paper: Synthesis and Uptake of the Compatible Solutes Ectoine and 5-Hydroxyectoine by Streptomyces coelicolor A3(2) in Response to Salt and Heat Stresses . Jan Bursy, et al. Appl Environ Microbiol. 2008 Dec;74(23):7286-7296. PMC2592907, F1

Caption: Pathway for the biosynthesis of ectoine and 5-hydroxyectoine. The biosynthetic route for the production of ectoine is shown; it is taken from the proposals made by Louis and Galinski () and Ono et al. (). The enzymes responsible for ectoine biosynthesis are l-2,4-diaminobutyrate transaminase (EctB), l-2,4-diaminobutyrate acetyltransferase (EctA), and ectoine synthase (EctC). The enzymatic conversion of ectoine into 5-hydroxyectoine by the EctD protein (ectoine hydroxylase) is based on results obtained by Bursy et al. ().
